nphp1 (ZFIN:ZDB-GENE-060929-1234)
GO-CAM causal activity model. Organism: Danio rerio.

Annotated activities:
- nphp1 acts causally upstream of or within retina development in camera-type eye [mutant phenotype: PMID 30924555]
- nphp1 acts causally upstream of or within glial cell development [mutant phenotype: PMID 30924555]
- nphp1 acts causally upstream of or within pronephros development [genetic interaction: PMID 21596840]
- nphp1 has no recorded molecular function [no data found: GO_REF:0000015]